iEC55989_1330: Threonine and Lysine Metabolism
Organism: Escherichia coli 55989
19 reactions and 19 genes.

reaction | equation | compartment | EC | gene rule | PMID
Succinyl-diaminopimelate desuccinylase | H2O + N-Succinyl-LL-2,6-diaminoheptanedioate -> LL-2,6-Diaminoheptanedioate + Succinate | cytosol | 3.5.1.18 | dapE | -
Diaminopimelate epimerase | LL-2,6-Diaminoheptanedioate <-> Meso-2,6-Diaminoheptanedioate | cytosol | 5.1.1.7 | dapF | -
Diaminopimelate decarboxylase | Meso-2,6-Diaminoheptanedioate + H+ -> CO2 + L-Lysine | cytosol | 4.1.1.20 | lysA | -
Lysine decarboxylase | H+ + L-Lysine -> 1,5-Diaminopentane + CO2 | cytosol | 4.1.1.18 | ldcC | -
Succinyldiaminopimelate transaminase | 2-Oxoglutarate + N-Succinyl-LL-2,6-diaminoheptanedioate <-> L-Glutamate + N-Succinyl-2-L-amino-6-oxoheptanedioate | cytosol | 2.6.1.17 | argD | -
Aspartate kinase | L-Aspartate + ATP <-> 4-Phospho-L-aspartate + ADP | cytosol | 2.7.2.4 | thrA or metL or lysC | -
Aspartate-semialdehyde dehydrogenase | L-Aspartate 4-semialdehyde + NADP+ + Phosphate <-> 4-Phospho-L-aspartate + H+ + NADPH | cytosol | 1.2.1.11 | asd | -
L-allo-threonine dehydrogenase | L-Allo-threonine + NADP+ <-> L-2-Amino-3-oxobutanoate + H+ + NADPH | cytosol | 1.1.1.381 | ydfG | -
L-2-amino-3-oxobutanoate decarboxylation (spontaneous) | L-2-Amino-3-oxobutanoate + H+ -> Aminoacetone + CO2 | cytosol | 1.1.1.381 | none (spontaneous) | -
Aminopropanol dehydrogenase reversible | Aminoacetone + H+ + NADH <-> 1-Aminopropan-2-ol + NAD+ | cytosol | 2.3.1.37, 1.1.1.75 | gldA | -
Homoserine dehydrogenase (NADPH) | L-Homoserine + NADP+ <-> L-Aspartate 4-semialdehyde + H+ + NADPH | cytosol | 1.1.1.3 | metL or thrA | -
Dihydrodipicolinate synthase | L-Aspartate 4-semialdehyde + Pyruvate -> 2,3-Dihydrodipicolinate + 2 H2O + H+ | cytosol | - | dapA | -
Dihydrodipicolinate reductase (NADPH) | 2,3-Dihydrodipicolinate + H+ + NADPH -> NADP+ + 2,3,4,5-Tetrahydrodipicolinate | cytosol | 1.3.1.26 | dapB | -
Tetrahydrodipicolinate succinylase | H2O + Succinyl-CoA + 2,3,4,5-Tetrahydrodipicolinate -> CoA + N-Succinyl-2-L-amino-6-oxoheptanedioate | cytosol | 2.3.1.117 | dapD | -
Homoserine kinase | ATP + L-Homoserine -> ADP + H+ + O-Phospho-L-homoserine | cytosol | 2.7.1.39 | thrB | -
Threonine synthase | H2O + O-Phospho-L-homoserine -> Phosphate + L-Threonine | cytosol | 4.2.3.1 | thrC | -
Threonine aldolase | L-Threonine -> Acetaldehyde + Glycine | cytosol | 4.1.2.5, 4.1.2.48 | glyA or ltaE | -
Phospho-L-threonine phosphatase (periplasmic) | H2O + L-Threonine O-3-phosphate -> Phosphate + L-Threonine | periplasm | 3.1.3 | aphA | -
L-allo-Threonine Aldolase | L-Allo-threonine -> Acetaldehyde + Glycine | cytosol | - | glyA or ltaE | -

Genes: dapE, argD, gldA, asd, thrA, metL, lysC, ydfG, lysA, dapF, dapB, dapA, thrB, ldcC, aphA, dapD, glyA, ltaE, thrC